(16R)-deshydroxymethyl-stemmadenine (cpd38251) in ModelSEED biochemistry

formula C20H25N2O2, charge 1; SMILES C/C=C1/C[NH+]2CCc3c([nH]c4ccccc34)[C@H](C(=O)OC)[C@H]1CC2; InChIKey FWGFCRSCPPSXQL-YPSJNGCXSA-O

Synonyms: (5E,6R,7R)-5-ethylidene-7-(methoxycarbonyl)-1,2,3,4,5,6,7,8-octahydro-3,6-ethanoazonino[5,4-b]indol-3-ium

ChEBI 142670

Formed in:
- H2O + NADPH + 15alpha-stemmadenine intermediate I <=> NADP + Formate + (16R)-deshydroxymethyl-stemmadenine (rxn54488)
- H2O + 15alpha-stemmadenine intermediate II => Formate + (16R)-deshydroxymethyl-stemmadenine (rxn54494)